A biochemical reaction

Equation
(S)-2-Hydroxyacid + Oxygen <=> 2-Oxo acid + Hydrogen peroxide

Compounds
  Oxygen (C00007, O2)
  Hydrogen peroxide (C00027, H2O2)
  2-Oxo acid (C00161, C2HO3R)
  (S)-2-Hydroxyacid (C15565, C2H3O3R)

Substrate-product pairs
  2-Oxo acid / (S)-2-Hydroxyacid (RC00501)
  Oxygen / Hydrogen peroxide (RC02755)

Name of this reaction: (S)-2-hydroxy-acid:oxygen 2-oxidoreductase
KEGG reaction R01341

Enzymes
  (S)-2-hydroxy-acid oxidase (EC 1.1.3.15)

Cross-references
  RHEA: 16792
